SLC2A3
Organism: Homo sapiens
Identifier: P11169
Protein name: Solute carrier family 2, facilitated glucose transporter member 3

Regulation collected from pathway and interaction resources:
ARNT+HIF1A complex activates SLC2A3 [SPIKE; PMID 14517667]
Signalling regulators without a cited paper, each activates SLC2A3: ARNT, HIF1A [Wang]
HIF1A (Hypoxia-inducible factor 1-alpha) induces transcription of SLC2A3 [ExTRI, GEREDB, HTRIdb; PMID 11943784, 15809491, 17442736, 17983831, 22104347, 23321477, 19828020]
CREB1 (Cyclic AMP-responsive element-binding protein 1) induces transcription of SLC2A3 [ExTRI, NTNU.Curated; PMID 15054091, 23321477, 23493374]
ARNT+HIF1A complex induces transcription of SLC2A3 [SIGNOR; PMID 27692180]
CTNNB1 (Catenin beta-1) induces transcription of SLC2A3 [TFactS; PMID 15592430]
FOXP3 (Forkhead box protein P3) regulates transcription of SLC2A3 [HTRIdb; PMID 20554955]
HMGA1 (High mobility group protein HMG-I/HMG-Y) induces transcription of SLC2A3 [ExTRI, SIGNOR, TRRUST, DoRothEA confidence D; PMID 22706202]
MECP2 (Methyl-CpG-binding protein 2) induces transcription of SLC2A3 [Pavlidis2021; PMID 23493374]
POU5F1 (POU domain, class 5, transcription factor 1) induces transcription of SLC2A3 [ExTRI, NTNU.Curated; PMID 9140067]
SP1 (Transcription factor Sp1) induces transcription of SLC2A3 [ExTRI, HTRI, HTRIdb, DoRothEA confidence D; PMID 17920708]
ZBTB7A (Zinc finger and BTB domain-containing protein 7A) activates (majority of sources) or inhibits SLC2A3 [ExTRI, TRRUST; PMID 25184678]
ZEB1 (Zinc finger E-box-binding homeobox 1) induces transcription of SLC2A3 [ExTRI, NTNU.Curated; PMID 25097756]
hsa-miR-106a targets the mRNA of SLC2A3 [miRTarBase; PMID 24124917]
hsa-miR-195-5p targets the mRNA of SLC2A3 [miRTarBase, ncRDeathDB; PMID 22265971]
SRA1 acts on SLC2A3 [LncRNADisease; PMID 20219889]
Binding partners, no direction known: GOLGB1 [HPRD, SPIKE; PMID 16169070]

Intercellular roles and location: cell surface, extracellular, intracellular, plasma membrane, receptor, transmembrane, transporter